PGAP1 (post-GPI attachment to proteins 1)
Signalling relations curated in SPIKE. Organism: Homo sapiens.

- Upstream: MYC activates (+) PGAP1 by transcription regulation. MYC putative target genes [Zeller 2006, PMID 17093053]